Pathway: glycolysis
Organism: Levilactobacillus brevis (strain ATCC 367 / BCRC 12310 / CIP 105137 / JCM 1170 / LMG 11437 / NCIMB 947 / NCTC 947) (Lactobacillus brevis)

Class: Carbohydrate degradation

Sub-pathway: D-glyceraldehyde 3-phosphate and glycerone phosphate from D-glucose
Step 2 of 4: Glucose-6-phosphate isomerase, gene pgi (LVIS_1312), UniProt Q03QV7, EC 5.3.1.9
  alpha-D-glucose 6-phosphate = beta-D-fructose 6-phosphate [RHEA:11816]
  Location: Cytoplasm
  Function: Catalyzes the reversible isomerization of glucose-6-phosphate to fructose-6-phosphate.
  Evidence for the pathway: by sequence model

Sub-pathway: D-glyceraldehyde 3-phosphate from glycerone phosphate
Step 1 of 1: Triosephosphate isomerase, gene tpiA (LVIS_0663), UniProt Q03SL6, EC 5.3.1.1
  D-glyceraldehyde 3-phosphate = dihydroxyacetone phosphate [RHEA:18585]
  Location: Cytoplasm
  Evidence for the pathway: by sequence model

Sub-pathway: pyruvate from D-glyceraldehyde 3-phosphate
Step 2 of 5: Phosphoglycerate kinase, gene pgk (LVIS_0662), UniProt Q03SL7, EC 2.7.2.3
  (2R)-3-phosphoglycerate + ATP = (2R)-3-phospho-glyceroyl phosphate + ADP [RHEA:14801]
  Location: Cytoplasm
  Evidence for the pathway: by sequence model
Step 4 of 5: Enolase, gene eno (LVIS_0664), UniProt Q03SL5, EC 4.2.1.11
  (2R)-2-phosphoglycerate = phosphoenolpyruvate + H2O [RHEA:10164]
  Cofactors: Mg(2+)
  Location: Cytoplasm. Secreted. Cell surface
  Evidence for the pathway: by sequence model
